Protein: RAB1A (RAB1A, member RAS oncogene family)
Species: Homo sapiens
Database: PhosphoSitePlus regulatory sites
Protein type: G protein; G protein, monomeric; G protein, monomeric, Rab
UniProt: P62820

Modified sites with a known effect (1):
- T75 phosphorylation: AGQERFRtITSSYYR | domain Ras | function: activity, induced; molecular association, regulation; intracellular localization | process: cytoskeletal reorganization | protein binding: ATL3 (induced); GDI2 (disrupted); CHML (disrupted); Nogo iso2 (induced); ARL6IP2 (induced); GDI1 (disrupted); CHM (disrupted); RasGRF3 (induced) | note: induces Nogo iso2 oligomerization;  ; membrane localization, ER to Golgi vesicle transport and in maintaining proper Golgi structure;  induces mitotic ER complexity; Induces GTP loading in RAB1A | PMID 27482120; 38177680
